indolepyruvate C-methyltransferase
Rhea reaction RHEA:12112

Enzyme classification: EC 2.1.1.47, indolepyruvate C-methyltransferase
Equation: indole-3-pyruvate + S-adenosyl-L-methionine = (R)-3-(indol-3-yl)-2-oxobutanoate + S-adenosyl-L-homocysteine + H(+)
Left side:
- indole-3-pyruvate [3-(indol-3-yl)pyruvate]: CHEBI:17640; formula C11H8NO3, charge -1; SMILES O=C([O-])C(=O)Cc1c[nH]c2ccccc12
- S-adenosyl-L-methionine [S-adenosyl-L-methionine zwitterion]: CHEBI:59789; formula C15H23N6O5S, charge 1; SMILES C[S+](CC[C@H]([NH3+])C(=O)[O-])C[C@H]1O[C@@H](n2cnc3c(N)ncnc32)[C@H](O)[C@@H]1O
Right side:
- (R)-3-(indol-3-yl)-2-oxobutanoate [(R)-3-(indol-3-yl)-2-oxobutyrate]: CHEBI:91180; formula C12H10NO3, charge -1; SMILES C[C@@H](C(=O)C(=O)[O-])c1c[nH]c2ccccc12
- S-adenosyl-L-homocysteine [S-adenosyl-L-homocysteine zwitterion]: CHEBI:57856; formula C14H20N6O5S, charge 0; SMILES Nc1ncnc2c1ncn2[C@@H]1O[C@H](CSCC[C@H]([NH3+])C(=O)[O-])[C@@H](O)[C@H]1O
- H(+) [hydron]: CHEBI:15378; formula H, charge 1; SMILES [H+]
Reaction SMILES (left to right): O=C([O-])C(=O)CC1=CNC2=C1C=CC=C2.C[S+](CC[C@H]([NH3+])C(=O)[O-])C[C@H]1O[C@@H](N2C=NC3=C2N=CN=C3N)[C@H](O)[C@@H]1O>>C[C@@H](C(=O)C(=O)[O-])/C1=C/NC2=CC=CC=C21.NC1=NC=NC2=C1N=CN2[C@@H]1O[C@H](CSCC[C@H]([NH3+])C(=O)[O-])[C@@H](O)[C@H]1O.[H+]
Status: approved, chemically balanced.
Gene Ontology function: GO:0030747 indolepyruvate C-methyltransferase activity
Cross-references: MetaCyc RXN-17530; KEGG R01972

Enzymes curated in Swiss-Prot (1 proteins, 1 organisms):
- Streptomyces griseus: ind1, Indolepyruvate C-methyltransferase (A0A0D4BS77; experimental; PMID:25730866, PMID:809439)

Literature: PMID:25730866, PMID:809439, PMID:5095271, PMID:5490210
